# Cyhalofop-butyl
KEGG compound C18607

## Properties
* Formula: C20H20FNO4
* Exact mass: 357.1376
* Mol weight: 357.37

## Classification
* Pesticides > Pesticides > Herbicides > Phenoxy herbicides

## Cross-references
* CAS: 122008-85-9
* PubChem: 124489281
* ChEBI: 81863
